Chenodeoxycholic Acid (part 11 of 11)
Homo sapiens, Comparative Toxicogenomics Database, MeSH D002635

- [Glycochenodeoxycholic Acid co-treated with Deoxycholic Acid co-treated with Chenodeoxycholic Acid co-treated with Glycodeoxycholic Acid co-treated with Glycocholic Acid co-treated with Atazanavir Sulfate] results in increased expression of TFPI mRNA (PMID 33819548)
- [Glycochenodeoxycholic Acid co-treated with Deoxycholic Acid co-treated with Chenodeoxycholic Acid co-treated with Glycodeoxycholic Acid co-treated with Glycocholic Acid co-treated with Cyclosporine] results in increased expression of TFPI mRNA (PMID 33819548)
- [Glycochenodeoxycholic Acid co-treated with Deoxycholic Acid co-treated with Chenodeoxycholic Acid co-treated with Glycodeoxycholic Acid co-treated with Glycocholic Acid co-treated with nefazodone] results in increased expression of TFPI mRNA (PMID 33819548)
- [Tartrazine co-treated with Glycochenodeoxycholic Acid co-treated with Deoxycholic Acid co-treated with Chenodeoxycholic Acid co-treated with Glycodeoxycholic Acid co-treated with Glycocholic Acid] results in increased expression of TFPI2 mRNA (PMID 34589561)
- [Glycochenodeoxycholic Acid co-treated with Deoxycholic Acid co-treated with Chenodeoxycholic Acid co-treated with Glycodeoxycholic Acid co-treated with Glycocholic Acid co-treated with 6-hydroxy-5-((p- sulfophenyl)azo)-2-naphthalenesulfonic acid disodium salt] results in decreased expression of TJP2 mRNA (PMID 33819548)
- [Glycochenodeoxycholic Acid co-treated with Deoxycholic Acid co-treated with Chenodeoxycholic Acid co-treated with Glycodeoxycholic Acid co-treated with Glycocholic Acid co-treated with Acetaminophen] results in decreased expression of TJP2 mRNA (PMID 33819548)
- [Glycochenodeoxycholic Acid co-treated with Deoxycholic Acid co-treated with Chenodeoxycholic Acid co-treated with Glycodeoxycholic Acid co-treated with Glycocholic Acid co-treated with Cyclosporine] results in decreased expression of TJP2 mRNA (PMID 33819548)
- [Glycochenodeoxycholic Acid co-treated with Deoxycholic Acid co-treated with Chenodeoxycholic Acid co-treated with Glycodeoxycholic Acid co-treated with Glycocholic Acid co-treated with nefazodone] results in decreased expression of TJP2 mRNA (PMID 33819548)
- [Glycochenodeoxycholic Acid co-treated with Deoxycholic Acid co-treated with Chenodeoxycholic Acid co-treated with Glycodeoxycholic Acid co-treated with Glycocholic Acid co-treated with 6-hydroxy-5-((p- sulfophenyl)azo)-2-naphthalenesulfonic acid disodium salt] results in increased expression of TLR3 mRNA (PMID 33819548)
- [Glycochenodeoxycholic Acid co-treated with Deoxycholic Acid co-treated with Chenodeoxycholic Acid co-treated with Glycodeoxycholic Acid co-treated with Glycocholic Acid co-treated with Acetaminophen] results in increased expression of TLR3 mRNA (PMID 33819548)
- [Glycochenodeoxycholic Acid co-treated with Deoxycholic Acid co-treated with Chenodeoxycholic Acid co-treated with Glycodeoxycholic Acid co-treated with Glycocholic Acid co-treated with Tartrazine] results in increased expression of TLR3 mRNA (PMID 33819548)
- [Glycochenodeoxycholic Acid co-treated with Deoxycholic Acid co-treated with Chenodeoxycholic Acid co-treated with Glycodeoxycholic Acid co-treated with Glycocholic Acid co-treated with Triclosan] results in increased expression of TLR3 mRNA (PMID 33819548)
- [Glycochenodeoxycholic Acid co-treated with Deoxycholic Acid co-treated with Chenodeoxycholic Acid co-treated with Glycodeoxycholic Acid co-treated with Glycocholic Acid co-treated with Acetaminophen] results in decreased expression of TLR4 mRNA (PMID 33819548)
- [Glycochenodeoxycholic Acid co-treated with Deoxycholic Acid co-treated with Chenodeoxycholic Acid co-treated with Glycodeoxycholic Acid co-treated with Glycocholic Acid co-treated with Atazanavir Sulfate] results in increased expression of TLR4 mRNA (PMID 33819548)
- [Glycochenodeoxycholic Acid co-treated with Deoxycholic Acid co-treated with Chenodeoxycholic Acid co-treated with Glycodeoxycholic Acid co-treated with Glycocholic Acid co-treated with Cyclosporine] results in increased expression of TLR4 mRNA (PMID 33819548)
- [Glycochenodeoxycholic Acid co-treated with Deoxycholic Acid co-treated with Chenodeoxycholic Acid co-treated with Glycodeoxycholic Acid co-treated with Glycocholic Acid co-treated with nefazodone] results in increased expression of TLR4 mRNA (PMID 33819548)
- [Glycochenodeoxycholic Acid co-treated with Deoxycholic Acid co-treated with Chenodeoxycholic Acid co-treated with Glycodeoxycholic Acid co-treated with Glycocholic Acid co-treated with Tartrazine] results in increased expression of TLR4 mRNA (PMID 33819548)
- [Acetaminophen co-treated with Glycochenodeoxycholic Acid co-treated with Deoxycholic Acid co-treated with Chenodeoxycholic Acid co-treated with Glycodeoxycholic Acid co-treated with Glycocholic Acid] results in decreased expression of TM4SF4 mRNA (PMID 34589561)
- [Tartrazine co-treated with Glycochenodeoxycholic Acid co-treated with Deoxycholic Acid co-treated with Chenodeoxycholic Acid co-treated with Glycodeoxycholic Acid co-treated with Glycocholic Acid] results in increased expression of TMEM171 mRNA (PMID 34589561)
- [Tartrazine co-treated with Glycochenodeoxycholic Acid co-treated with Deoxycholic Acid co-treated with Chenodeoxycholic Acid co-treated with Glycodeoxycholic Acid co-treated with Glycocholic Acid] results in increased expression of TNC mRNA (PMID 34589561)
- [Tartrazine co-treated with Glycochenodeoxycholic Acid co-treated with Deoxycholic Acid co-treated with Chenodeoxycholic Acid co-treated with Glycodeoxycholic Acid co-treated with Glycocholic Acid] results in increased expression of TNFAIP6 mRNA (PMID 34589561)
- [Glycochenodeoxycholic Acid co-treated with Deoxycholic Acid co-treated with Chenodeoxycholic Acid co-treated with Glycodeoxycholic Acid co-treated with Glycocholic Acid co-treated with Atazanavir Sulfate] results in increased expression of TNFRSF10A mRNA (PMID 33819548)
- [Glycochenodeoxycholic Acid co-treated with Deoxycholic Acid co-treated with Chenodeoxycholic Acid co-treated with Glycodeoxycholic Acid co-treated with Glycocholic Acid co-treated with Cyclosporine] results in increased expression of TNFRSF10A mRNA (PMID 33819548)
- [Glycochenodeoxycholic Acid co-treated with Deoxycholic Acid co-treated with Chenodeoxycholic Acid co-treated with Glycodeoxycholic Acid co-treated with Glycocholic Acid co-treated with nefazodone] results in increased expression of TNFRSF10A mRNA (PMID 33819548)
- [Glycochenodeoxycholic Acid co-treated with Deoxycholic Acid co-treated with Chenodeoxycholic Acid co-treated with Glycodeoxycholic Acid co-treated with Glycocholic Acid co-treated with 6-hydroxy-5-((p- sulfophenyl)azo)-2-naphthalenesulfonic acid disodium salt] results in increased expression of TNFRSF9 mRNA (PMID 33819548)
- [Glycochenodeoxycholic Acid co-treated with Deoxycholic Acid co-treated with Chenodeoxycholic Acid co-treated with Glycodeoxycholic Acid co-treated with Glycocholic Acid co-treated with Acetaminophen] results in increased expression of TNFRSF9 mRNA (PMID 33819548)
- [Glycochenodeoxycholic Acid co-treated with Deoxycholic Acid co-treated with Chenodeoxycholic Acid co-treated with Glycodeoxycholic Acid co-treated with Glycocholic Acid co-treated with Tartrazine] results in increased expression of TNFRSF9 mRNA (PMID 33819548)
- [Glycochenodeoxycholic Acid co-treated with Deoxycholic Acid co-treated with Chenodeoxycholic Acid co-treated with Glycodeoxycholic Acid co-treated with Glycocholic Acid co-treated with Triclosan] results in increased expression of TNFRSF9 mRNA (PMID 33819548)
- [Glycochenodeoxycholic Acid co-treated with Deoxycholic Acid co-treated with Chenodeoxycholic Acid co-treated with Glycodeoxycholic Acid co-treated with Glycocholic Acid co-treated with 6-hydroxy-5-((p- sulfophenyl)azo)-2-naphthalenesulfonic acid disodium salt] results in decreased expression of TNFSF10 mRNA (PMID 33819548)
- [Glycochenodeoxycholic Acid co-treated with Deoxycholic Acid co-treated with Chenodeoxycholic Acid co-treated with Glycodeoxycholic Acid co-treated with Glycocholic Acid co-treated with Acetaminophen] results in decreased expression of TNFSF10 mRNA (PMID 33819548)
- [Glycochenodeoxycholic Acid co-treated with Deoxycholic Acid co-treated with Chenodeoxycholic Acid co-treated with Glycodeoxycholic Acid co-treated with Glycocholic Acid co-treated with Atazanavir Sulfate] results in decreased expression of TNFSF10 mRNA (PMID 33819548)
- [Glycochenodeoxycholic Acid co-treated with Deoxycholic Acid co-treated with Chenodeoxycholic Acid co-treated with Glycodeoxycholic Acid co-treated with Glycocholic Acid co-treated with Cyclosporine] results in decreased expression of TNFSF10 mRNA (PMID 33819548)
- [Glycochenodeoxycholic Acid co-treated with Deoxycholic Acid co-treated with Chenodeoxycholic Acid co-treated with Glycodeoxycholic Acid co-treated with Glycocholic Acid co-treated with nefazodone] results in decreased expression of TNFSF10 mRNA (PMID 33819548)
- [Glycochenodeoxycholic Acid co-treated with Deoxycholic Acid co-treated with Chenodeoxycholic Acid co-treated with Glycodeoxycholic Acid co-treated with Glycocholic Acid co-treated with Tartrazine] results in decreased expression of TNFSF10 mRNA (PMID 33819548)
- [6-hydroxy-5-((p- sulfophenyl)azo)-2-naphthalenesulfonic acid disodium salt co-treated with Glycochenodeoxycholic Acid co-treated with Deoxycholic Acid co-treated with Chenodeoxycholic Acid co-treated with Glycodeoxycholic Acid co-treated with Glycocholic Acid] results in increased expression of TNFSF11 mRNA (PMID 34589561)
- [Glycochenodeoxycholic Acid co-treated with Deoxycholic Acid co-treated with Chenodeoxycholic Acid co-treated with Glycodeoxycholic Acid co-treated with Glycocholic Acid co-treated with 6-hydroxy-5-((p- sulfophenyl)azo)-2-naphthalenesulfonic acid disodium salt] results in increased expression of TNFSF11 mRNA (PMID 33819548)
- [Glycochenodeoxycholic Acid co-treated with Deoxycholic Acid co-treated with Chenodeoxycholic Acid co-treated with Glycodeoxycholic Acid co-treated with Glycocholic Acid co-treated with Acetaminophen] results in decreased expression of TNFSF11 mRNA (PMID 33819548)
- [Glycochenodeoxycholic Acid co-treated with Deoxycholic Acid co-treated with Chenodeoxycholic Acid co-treated with Glycodeoxycholic Acid co-treated with Glycocholic Acid co-treated with Atazanavir Sulfate] results in increased expression of TNFSF11 mRNA (PMID 33819548)
- [Glycochenodeoxycholic Acid co-treated with Deoxycholic Acid co-treated with Chenodeoxycholic Acid co-treated with Glycodeoxycholic Acid co-treated with Glycocholic Acid co-treated with nefazodone] results in increased expression of TNFSF11 mRNA (PMID 33819548)
- [Glycochenodeoxycholic Acid co-treated with Deoxycholic Acid co-treated with Chenodeoxycholic Acid co-treated with Glycodeoxycholic Acid co-treated with Glycocholic Acid co-treated with Tartrazine] results in increased expression of TNFSF11 mRNA (PMID 33819548)
- [Glycochenodeoxycholic Acid co-treated with Deoxycholic Acid co-treated with Chenodeoxycholic Acid co-treated with Glycodeoxycholic Acid co-treated with Glycocholic Acid] results in increased expression of TPM1 mRNA (PMID 34589561)
- [6-hydroxy-5-((p- sulfophenyl)azo)-2-naphthalenesulfonic acid disodium salt co-treated with Glycochenodeoxycholic Acid co-treated with Deoxycholic Acid co-treated with Chenodeoxycholic Acid co-treated with Glycodeoxycholic Acid co-treated with Glycocholic Acid] results in increased expression of TSGA10 mRNA (PMID 34589561)
- [Acetaminophen co-treated with Glycochenodeoxycholic Acid co-treated with Deoxycholic Acid co-treated with Chenodeoxycholic Acid co-treated with Glycodeoxycholic Acid co-treated with Glycocholic Acid] results in increased expression of TSLP mRNA (PMID 34589561)
- [6-hydroxy-5-((p- sulfophenyl)azo)-2-naphthalenesulfonic acid disodium salt co-treated with Glycochenodeoxycholic Acid co-treated with Deoxycholic Acid co-treated with Chenodeoxycholic Acid co-treated with Glycodeoxycholic Acid co-treated with Glycocholic Acid] results in increased expression of TUBA1A mRNA (PMID 34589561)
- [Glycochenodeoxycholic Acid co-treated with Deoxycholic Acid co-treated with Chenodeoxycholic Acid co-treated with Glycodeoxycholic Acid co-treated with Glycocholic Acid co-treated with Cyclosporine] results in increased expression of UBA5 mRNA (PMID 33819548)
- [Glycochenodeoxycholic Acid co-treated with Deoxycholic Acid co-treated with Chenodeoxycholic Acid co-treated with Glycodeoxycholic Acid co-treated with Glycocholic Acid co-treated with nefazodone] results in increased expression of UBA5 mRNA (PMID 33819548)
- [Glycochenodeoxycholic Acid co-treated with Deoxycholic Acid co-treated with Chenodeoxycholic Acid co-treated with Glycodeoxycholic Acid co-treated with Glycocholic Acid] results in increased expression of UBA5 mRNA (PMID 33819548)
- [Cyclosporine co-treated with Glycochenodeoxycholic Acid co-treated with Deoxycholic Acid co-treated with Chenodeoxycholic Acid co-treated with Glycodeoxycholic Acid co-treated with Glycocholic Acid] results in increased expression of UBE2K mRNA (PMID 32152650)
- [Glycochenodeoxycholic Acid co-treated with Deoxycholic Acid co-treated with Chenodeoxycholic Acid co-treated with Glycodeoxycholic Acid co-treated with Glycocholic Acid co-treated with Acetaminophen] results in decreased expression of UGP2 mRNA (PMID 33819548)
- [Glycochenodeoxycholic Acid co-treated with Deoxycholic Acid co-treated with Chenodeoxycholic Acid co-treated with Glycodeoxycholic Acid co-treated with Glycocholic Acid co-treated with Cyclosporine] results in decreased expression of UGP2 mRNA (PMID 33819548)
- [Glycochenodeoxycholic Acid co-treated with Deoxycholic Acid co-treated with Chenodeoxycholic Acid co-treated with Glycodeoxycholic Acid co-treated with Glycocholic Acid] results in decreased expression of UGT1A1 mRNA (PMID 33819548)
- shikonin inhibits the reaction [UGT1A3 protein results in increased glucuronidation of Chenodeoxycholic Acid] (PMID 31128210)
- UGT1A3 protein results in increased glucuronidation of Chenodeoxycholic Acid (PMID 17058234, 31128210)
- [Acetaminophen co-treated with Glycochenodeoxycholic Acid co-treated with Deoxycholic Acid co-treated with Chenodeoxycholic Acid co-treated with Glycodeoxycholic Acid co-treated with Glycocholic Acid] results in decreased expression of UGT2A3 mRNA (PMID 34589561)
- [Acetaminophen co-treated with Glycochenodeoxycholic Acid co-treated with Deoxycholic Acid co-treated with Chenodeoxycholic Acid co-treated with Glycodeoxycholic Acid co-treated with Glycocholic Acid] results in decreased expression of UGT2B15 mRNA (PMID 34589561)
- [Glycochenodeoxycholic Acid co-treated with Deoxycholic Acid co-treated with Chenodeoxycholic Acid co-treated with Glycodeoxycholic Acid co-treated with Glycocholic Acid co-treated with Acetaminophen] results in decreased expression of UGT2B15 mRNA (PMID 33819548)
- [Glycochenodeoxycholic Acid co-treated with Deoxycholic Acid co-treated with Chenodeoxycholic Acid co-treated with Glycodeoxycholic Acid co-treated with Glycocholic Acid co-treated with Atazanavir Sulfate] results in decreased expression of UGT2B15 mRNA (PMID 33819548)
- [Glycochenodeoxycholic Acid co-treated with Deoxycholic Acid co-treated with Chenodeoxycholic Acid co-treated with Glycodeoxycholic Acid co-treated with Glycocholic Acid co-treated with Cyclosporine] results in decreased expression of UGT2B15 mRNA (PMID 33819548)
- [Glycochenodeoxycholic Acid co-treated with Deoxycholic Acid co-treated with Chenodeoxycholic Acid co-treated with Glycodeoxycholic Acid co-treated with Glycocholic Acid co-treated with nefazodone] results in decreased expression of UGT2B15 mRNA (PMID 33819548)
- [Acetaminophen co-treated with Glycochenodeoxycholic Acid co-treated with Deoxycholic Acid co-treated with Chenodeoxycholic Acid co-treated with Glycodeoxycholic Acid co-treated with Glycocholic Acid] results in decreased expression of UGT2B4 mRNA (PMID 34589561)
- [Atazanavir Sulfate co-treated with Glycochenodeoxycholic Acid co-treated with Deoxycholic Acid co-treated with Chenodeoxycholic Acid co-treated with Glycodeoxycholic Acid co-treated with Glycocholic Acid] results in decreased expression of UGT2B4 mRNA (PMID 32152650)
- [Cyclosporine co-treated with Glycochenodeoxycholic Acid co-treated with Deoxycholic Acid co-treated with Chenodeoxycholic Acid co-treated with Glycodeoxycholic Acid co-treated with Glycocholic Acid] results in decreased expression of UGT2B4 mRNA (PMID 32152650)
- [Glycochenodeoxycholic Acid co-treated with Deoxycholic Acid co-treated with Chenodeoxycholic Acid co-treated with Glycodeoxycholic Acid co-treated with Glycocholic Acid co-treated with Acetaminophen] results in decreased expression of UGT2B4 mRNA (PMID 33819548)
- [Glycochenodeoxycholic Acid co-treated with Deoxycholic Acid co-treated with Chenodeoxycholic Acid co-treated with Glycodeoxycholic Acid co-treated with Glycocholic Acid co-treated with Tartrazine] results in decreased expression of UGT2B4 mRNA (PMID 33819548)
- [nefazodone co-treated with Glycochenodeoxycholic Acid co-treated with Deoxycholic Acid co-treated with Chenodeoxycholic Acid co-treated with Glycodeoxycholic Acid co-treated with Glycocholic Acid] results in decreased expression of UGT2B4 mRNA (PMID 32152650)
- [Acetaminophen co-treated with Glycochenodeoxycholic Acid co-treated with Deoxycholic Acid co-treated with Chenodeoxycholic Acid co-treated with Glycodeoxycholic Acid co-treated with Glycocholic Acid] results in increased expression of UNC5B mRNA (PMID 34589561)
- [Acetaminophen co-treated with Glycochenodeoxycholic Acid co-treated with Deoxycholic Acid co-treated with Chenodeoxycholic Acid co-treated with Glycodeoxycholic Acid co-treated with Glycocholic Acid] results in increased expression of UPP1 mRNA (PMID 34589561)
- [Cyclosporine co-treated with Glycochenodeoxycholic Acid co-treated with Deoxycholic Acid co-treated with Chenodeoxycholic Acid co-treated with Glycodeoxycholic Acid co-treated with Glycocholic Acid] results in increased expression of USP14 mRNA (PMID 32152650)
- BAY 11-7085 inhibits the reaction [Chenodeoxycholic Acid results in increased expression of VCAM1 mRNA] (PMID 16582018)
- SB 203580 inhibits the reaction [Chenodeoxycholic Acid results in increased expression of VCAM1 mRNA] (PMID 16582018)
- [Cyclosporine co-treated with Glycochenodeoxycholic Acid co-treated with Deoxycholic Acid co-treated with Chenodeoxycholic Acid co-treated with Glycodeoxycholic Acid co-treated with Glycocholic Acid] results in increased expression of VCP mRNA (PMID 32152650)
- [Acetaminophen co-treated with Glycochenodeoxycholic Acid co-treated with Deoxycholic Acid co-treated with Chenodeoxycholic Acid co-treated with Glycodeoxycholic Acid co-treated with Glycocholic Acid] results in decreased expression of VNN1 mRNA (PMID 34589561)
- [Glycochenodeoxycholic Acid co-treated with Deoxycholic Acid co-treated with Chenodeoxycholic Acid co-treated with Glycodeoxycholic Acid co-treated with Glycocholic Acid] results in decreased expression of VNN1 mRNA (PMID 34589561)
- [6-hydroxy-5-((p- sulfophenyl)azo)-2-naphthalenesulfonic acid disodium salt co-treated with Glycochenodeoxycholic Acid co-treated with Deoxycholic Acid co-treated with Chenodeoxycholic Acid co-treated with Glycodeoxycholic Acid co-treated with Glycocholic Acid] results in increased expression of WDR78 mRNA (PMID 34589561)
- [Tartrazine co-treated with Glycochenodeoxycholic Acid co-treated with Deoxycholic Acid co-treated with Chenodeoxycholic Acid co-treated with Glycodeoxycholic Acid co-treated with Glycocholic Acid] results in increased expression of WFDC21P mRNA (PMID 34589561)
- [Triclosan co-treated with Glycochenodeoxycholic Acid co-treated with Deoxycholic Acid co-treated with Chenodeoxycholic Acid co-treated with Glycodeoxycholic Acid co-treated with Glycocholic Acid] results in increased expression of XAF1 mRNA (PMID 34589561)
- [Tartrazine co-treated with Glycochenodeoxycholic Acid co-treated with Deoxycholic Acid co-treated with Chenodeoxycholic Acid co-treated with Glycodeoxycholic Acid co-treated with Glycocholic Acid] results in increased expression of ZC3H12A mRNA (PMID 34589561)

Effects on cell and tissue processes:
- [Chenodeoxycholic Acid co-treated with ursodoxicoltaurine] results in increased apoptotic DNA fragmentation, in Hep G2 Cells (PMID 14976352)
- Chenodeoxycholic Acid results in increased apoptotic DNA fragmentation, in Hep G2 Cells (PMID 14976352)
- [Chenodeoxycholic Acid co-treated with Ursodeoxycholic Acid] results in increased apoptotic process, in Hep G2 Cells (PMID 14976352)
- Chenodeoxycholic Acid results in increased apoptotic process, in HCT116 Cells (PMID 11368775)
- Chenodeoxycholic Acid results in increased apoptotic process, in Hep G2 Cells (PMID 14976352)
- Chenodeoxycholic Acid results in increased apoptotic process, in Colon, Cell Line, Tumor (PMID 16573382)
- Atazanavir Sulfate affects the reaction [[[Glycochenodeoxycholic Acid co-treated with Deoxycholic Acid co-treated with Chenodeoxycholic Acid co-treated with Glycodeoxycholic Acid co-treated with Glycocholic Acid] affects bile acid metabolic process] which affects the abundance of Chenodeoxycholic Acid], in Hepatocytes, Cell Line (PMID 32152650)
- Atazanavir Sulfate affects the reaction [[[Glycochenodeoxycholic Acid co-treated with Deoxycholic Acid co-treated with Chenodeoxycholic Acid co-treated with Glycodeoxycholic Acid co-treated with Glycocholic Acid] affects bile acid metabolic process] which affects the abundance of Glycochenodeoxycholic Acid], in Hepatocytes, Cell Line (PMID 32152650)
- Atazanavir Sulfate affects the reaction [[[Glycochenodeoxycholic Acid co-treated with Deoxycholic Acid co-treated with Chenodeoxycholic Acid co-treated with Glycodeoxycholic Acid co-treated with Glycocholic Acid] affects bile acid metabolic process] which affects the abundance of Glycodeoxycholic Acid], in Hepatocytes, Cell Line (PMID 32152650)
- [Clavulanic Acid results in decreased bile acid metabolic process] which results in decreased abundance of Chenodeoxycholic Acid, in Hepatocytes, Cells, Cultured (PMID 34767876)
- Cyclosporine affects the reaction [[[Glycochenodeoxycholic Acid co-treated with Deoxycholic Acid co-treated with Chenodeoxycholic Acid co-treated with Glycodeoxycholic Acid co-treated with Glycocholic Acid] affects bile acid metabolic process] which affects the abundance of Chenodeoxycholic Acid], in Hepatocytes, Cell Line (PMID 32152650)
- Cyclosporine affects the reaction [[[Glycochenodeoxycholic Acid co-treated with Deoxycholic Acid co-treated with Chenodeoxycholic Acid co-treated with Glycodeoxycholic Acid co-treated with Glycocholic Acid] affects bile acid metabolic process] which affects the abundance of Deoxycholic Acid], in Hepatocytes, Cell Line (PMID 32152650)
- Cyclosporine affects the reaction [[[Glycochenodeoxycholic Acid co-treated with Deoxycholic Acid co-treated with Chenodeoxycholic Acid co-treated with Glycodeoxycholic Acid co-treated with Glycocholic Acid] affects bile acid metabolic process] which affects the abundance of Glycochenodeoxycholic Acid], in Hepatocytes, Cell Line (PMID 32152650)
- Cyclosporine affects the reaction [[[Glycochenodeoxycholic Acid co-treated with Deoxycholic Acid co-treated with Chenodeoxycholic Acid co-treated with Glycodeoxycholic Acid co-treated with Glycocholic Acid] affects bile acid metabolic process] which affects the abundance of Glycodeoxycholic Acid], in Hepatocytes, Cell Line (PMID 32152650)
- [Glycochenodeoxycholic Acid co-treated with Deoxycholic Acid co-treated with Chenodeoxycholic Acid co-treated with Glycodeoxycholic Acid co-treated with Glycocholic Acid] affects bile acid metabolic process, in Hepatocytes, Cell Line (PMID 32152650)
- [[Glycochenodeoxycholic Acid co-treated with Deoxycholic Acid co-treated with Chenodeoxycholic Acid co-treated with Glycodeoxycholic Acid co-treated with Glycocholic Acid] affects bile acid metabolic process] which affects the abundance of Chenodeoxycholic Acid, in Hepatocytes, Cell Line (PMID 32152650)
- [[Glycochenodeoxycholic Acid co-treated with Deoxycholic Acid co-treated with Chenodeoxycholic Acid co-treated with Glycodeoxycholic Acid co-treated with Glycocholic Acid] affects bile acid metabolic process] which affects the abundance of Deoxycholic Acid, in Hepatocytes, Cell Line (PMID 32152650)
- [[Glycochenodeoxycholic Acid co-treated with Deoxycholic Acid co-treated with Chenodeoxycholic Acid co-treated with Glycodeoxycholic Acid co-treated with Glycocholic Acid] affects bile acid metabolic process] which affects the abundance of Glycochenodeoxycholic Acid, in Hepatocytes, Cell Line (PMID 32152650)
- [[Glycochenodeoxycholic Acid co-treated with Deoxycholic Acid co-treated with Chenodeoxycholic Acid co-treated with Glycodeoxycholic Acid co-treated with Glycocholic Acid] affects bile acid metabolic process] which affects the abundance of Glycodeoxycholic Acid, in Hepatocytes, Cell Line (PMID 32152650)
- nefazodone affects the reaction [[[Glycochenodeoxycholic Acid co-treated with Deoxycholic Acid co-treated with Chenodeoxycholic Acid co-treated with Glycodeoxycholic Acid co-treated with Glycocholic Acid] affects bile acid metabolic process] which affects the abundance of Chenodeoxycholic Acid], in Hepatocytes, Cell Line (PMID 32152650)
- nefazodone affects the reaction [[[Glycochenodeoxycholic Acid co-treated with Deoxycholic Acid co-treated with Chenodeoxycholic Acid co-treated with Glycodeoxycholic Acid co-treated with Glycocholic Acid] affects bile acid metabolic process] which affects the abundance of Deoxycholic Acid], in Hepatocytes, Cell Line (PMID 32152650)
- nefazodone affects the reaction [[[Glycochenodeoxycholic Acid co-treated with Deoxycholic Acid co-treated with Chenodeoxycholic Acid co-treated with Glycodeoxycholic Acid co-treated with Glycocholic Acid] affects bile acid metabolic process] which affects the abundance of Glycochenodeoxycholic Acid], in Hepatocytes, Cell Line (PMID 32152650)
- nefazodone affects the reaction [[[Glycochenodeoxycholic Acid co-treated with Deoxycholic Acid co-treated with Chenodeoxycholic Acid co-treated with Glycodeoxycholic Acid co-treated with Glycocholic Acid] affects bile acid metabolic process] which affects the abundance of Glycodeoxycholic Acid], in Hepatocytes, Cell Line (PMID 32152650)
- Chenodeoxycholic Acid results in decreased cell cycle, in Hep G2 Cells (PMID 14976352)
- Chenodeoxycholic Acid results in decreased cell population proliferation, in Hep G2 Cells (PMID 14976352)
- [[Bile Acids and Salts co-treated with Isoniazid] results in increased import across plasma membrane] which results in increased uptake of Chenodeoxycholic Acid, in Hepatocytes, Cell Line, Tumor (PMID 32673658)
- Ascorbic Acid inhibits the reaction [Chenodeoxycholic Acid inhibits the reaction [N-Formylmethionine Leucyl-Phenylalanine results in increased leukocyte chemotaxis]], in Neutrophils (PMID 11861947)
- Chenodeoxycholic Acid inhibits the reaction [N-Formylmethionine Leucyl-Phenylalanine results in increased leukocyte chemotaxis], in Neutrophils (PMID 11861947)
- Vitamin E inhibits the reaction [Chenodeoxycholic Acid inhibits the reaction [N-Formylmethionine Leucyl-Phenylalanine results in increased leukocyte chemotaxis]], in Neutrophils (PMID 11861947)
- Chenodeoxycholic Acid results in increased positive regulation of cell death, in HEK293 Cells (PMID 25257666)
- [Cyclosporine affects regulation of bile acid metabolic process] which results in decreased abundance of Chenodeoxycholic Acid, in Hep G2 Cells (PMID 25562108)
- [Cantharidin affects regulation of cellular metabolic process] which results in decreased abundance of Chenodeoxycholic Acid, in Hepatocytes, Cell Line (PMID 32726682)
- Chenodeoxycholic Acid results in decreased regulation of mitochondrial membrane potential, in Hep G2 Cells (PMID 14976352)
- Ursodeoxycholic Acid promotes the reaction [Chenodeoxycholic Acid results in decreased regulation of mitochondrial membrane potential], in Hep G2 Cells (PMID 14976352)
- [shuanghuang shengbai affects steroid metabolic process] which affects the abundance of Chenodeoxycholic Acid, in Lung, Cell Line, Tumor, Serum (PMID 36933457)
